B-Cell in the Pathogenesis of Systemic Sclerosis
Role of B-Cell in the Pathogenesis of Systemic Sclerosis. Benjamin Thoreau, et al. Front Immunol. 2022;13:933468. PMC9315392, F3

B-cell implications in the pathogenic processes involved in systemic sclerosis. (A) Organ infiltration: B-cell infiltrates are present in various organs involved in SSc. These infiltrates combine B and T cells, plasma cells, dendritic cells and macrophages, underlying their interactions. (B) B-cell subpopulations: B-cells express at their surfaces multiple molecules involved in activation or surviving pathway, as well as decreased levels of inhibitors coreceptors. B-cells also express co-receptors required for interaction with T cell. (C) B-cell intracellular signaling, genomic, transcriptomic and proteomic data argue a B-cell signature in SSc. (D) Autoantibodies. Several autoantibodies have demonstrated their involvement in cell activation, apoptosis induction, proinflammatory and profibrotic processes. (E, F) Cell to cell interactions and cytokines synthesis: B-cells interact with various immune cells, fibroblast and endothelial cell through direct (solid line) and indirect contact (i.e., cytokines and antibodies; dotted line). All participate in profibrotic, proinflammatory processes, vascular remodeling and immune dysregulations. Abs, antibodies; AECA, anti-endothelial cell Abs; AFA, anti-fibroblast Abs; anti-VSMC Abs, anti-vascular smooth muscle cell Abs; BAFF-R, calcium-modulator and cyclophilin ligand-interactor and BAFF receptor; BCMA, B-cell survival membrane receptors: B-cell maturation protein; BCR, B-cell receptor; CD, cluster of differentiation; DCs, dendritic cells; HLA-II, human leukocyte antigen class II; ICOS, inducible T-cell costimulatory; IL, interleukin; IL6-R, IL6 receptorPD-1/PD-L2: programmed death/programmed death ligand immune checkpoint; pDCs, plasmacytoid dendritic cells; TACI, trans-membrane activator.

Text mining of the figure suggests these Homo sapiens genes: CD22, BCR, CD19, CD80, ICOS, CD40, IL6, IL1B, IL10, AFA, PDC
Text mining of the figure suggests these Mus musculus genes: Cd22, Bcr, Cd19, Cd80, Icos, Cd40, Il6, Il1b, Il10, Pdc
